# TPT transporter
Organism: Homo sapiens
Source: UniProt family, family

Members (10):
1. SLC35C1, SLC35C2, SLC35D1, SLC35D2, SLC35D3, SLC35E1, SLC35E2A, SLC35E2B, SLC35E3, SLC35E4